XTP/dITP diphosphohydrolase
KEGG ortholog K01519
Symbol: rdgB, ITPA
EC: 3.6.1.66

[Reactions catalysed]
- ITP + H2O <=> IMP + Diphosphate (R00720)
- XTP + H2O <=> Xanthosine 5'-phosphate + Diphosphate (R02720)
- dITP + H2O <=> 2'-Deoxyinosine 5'-phosphate + Diphosphate (R03531)
- 6-Mercaptopurine ribonucleoside triphosphate + H2O <=> 6-Thioinosine-5'-monophosphate + Diphosphate (R08243)
- dGTP + H2O <=> dGMP + Diphosphate (R01855)

[Pathways]
- Purine metabolism (map00230)
- Drug metabolism - other enzymes (map00983)
- Metabolic pathways (map01100)
- Nucleotide metabolism (map01232)

[Diseases]
- Early infantile epileptic encephalopathy (H00606)

[Functional classification]
- Enzymes > 3. Hydrolases > 3.6  Acting on acid anhydrides > 3.6.1  In phosphorus-containing anhydrides > 3.6.1.66  XTP/dITP diphosphatase

[Genes in model organisms]
- Homo sapiens (human): ITPA
- Mus musculus (house mouse): Itpa
- Drosophila melanogaster (fruit fly): CG8891
- Caenorhabditis elegans (nematode): hap-1
- Saccharomyces cerevisiae (budding yeast): HAM1
- Arabidopsis thaliana (thale cress): AT4G13720
- Escherichia coli K-12 MG1655: rdgB
- Bacillus subtilis subsp. subtilis 168: ysnA
- Rattus norvegicus (rat): Itpa
- Danio rerio (zebrafish): itpa
- Schizosaccharomyces pombe (fission yeast): ham1
- Oryza sativa japonica (Japanese rice): ITPase
- Mycobacterium tuberculosis H37Rv: Rv1341
- Pseudomonas aeruginosa PAO1: PA0387
- Synechocystis sp. PCC 6803: slr0402

[Cross-references]
- COG: COG0127
- GO: 0035870 0036222

[References]
- Lin S et al. Cloning, expression, and characterization of a human inosine triphosphate pyrophosphatase encoded by the itpa gene. J Biol Chem 276:18695-701 (2001) doi:10.1074/jbc.M011084200
- Chung JH et al. Identification of the dITP- and XTP-hydrolyzing protein from Escherichia coli. J Biochem Mol Biol 35:403-8 (2002) doi:10.5483/bmbrep.2002.35.4.403
